Ortholog: heat shock protein HtpX
KEGG ortholog K03799
Symbol: htpX
EC: 3.4.24.-

[Functional classification]
- KEGG Orthology (KO) > Brite Hierarchies > Protein families: metabolism > Peptidases and inhibitors
- Peptidases and inhibitors > Metallo peptidases > Family M48: Ste24 endopeptidase family

[Genes in model organisms]
- Escherichia coli K-12 MG1655: htpX
- Bacillus subtilis subsp. subtilis 168: ykrL
- Mycobacterium tuberculosis H37Rv: htpX
- Pseudomonas aeruginosa PAO1: htpX

[Cross-references]
- COG: COG0501

[References]
- Sakoh M et al. Proteolytic activity of HtpX, a membrane-bound and stress-controlled protease from Escherichia coli. J Biol Chem 280:33305-10 (2005) doi:10.1074/jbc.M506180200
